Reaction: all-trans-capsorubin = all-trans-violaxanthin
Mass and charge balanced.
Compounds:
- all-trans-capsorubin (MNXM3556; chebi:3378), C40H56O4, charge 0, SMILES CC(/C=C/C=C(C)/C=C/C(=O)[C@]1(C)C[C@@H](O)CC1(C)C)=C\C=C\C=C(C)\C=C\C=C(C)\C=C\C(=O)[C@]1(C)C[C@@H](O)CC1(C)C
- all-trans-violaxanthin (MNXM738452; chebi:35288), C40H56O4, charge 0, SMILES CC(/C=C/C=C(C)/C=C/[C@@]12O[C@]1(C)C[C@@H](O)CC2(C)C)=C\C=C\C=C(C)\C=C\C=C(C)\C=C\[C@@]12O[C@]1(C)C[C@@H](O)CC2(C)C

The same reaction in each source database:
- KEGG: Violaxanthin <=> Capsorubin
- MetaCyc: violaxanthin => capsorubin
- Rhea: all-trans-violaxanthin = all-trans-capsorubin
- ModelSEED: Violaxanthin = Capsorubin

Names: violaxanthin-capsorubin isomerase (ketone-forming); CCS; R07320; capsanthin-capsorubin synthase; capsanthin/capsorubin synthase; ketoxanthophyll synthase
EC numbers: 5.3.99.8 (capsanthin/capsorubin synthase)
Source identifiers: KEGG R07320, MetaCyc RXN-7946, Rhea 21752, ModelSEED rxn05068
MetaNetX MNXR110990
